Tetrahydrofolate interconversion in Pectobacterium carotovorum subsp. carotovorum (strain PC1)

Class: One-carbon metabolism

Member: Bifunctional protein FolD, gene folD (PC1_2931), UniProt C6DAX0, EC 1.5.1.5, 3.5.4.9
  (6R)-5,10-methylene-5,6,7,8-tetrahydrofolate + NADP(+) = (6R)-5,10-methenyltetrahydrofolate + NADPH [RHEA:22812]
  (6R)-5,10-methenyltetrahydrofolate + H2O = (6R)-10-formyltetrahydrofolate + H(+) [RHEA:23700]
  Evidence for the pathway: by sequence model
